Reaction: Heptosyl kdo2 lipidA (MNXM1093186) + ADP (MNXM40333) = KDO 2 lipid A (MNXM1093281) + ADP-L-glycero-beta-D-manno-heptose (MNXM1108522)
Not balanced or not checked.
Compounds:
- Heptosyl kdo2 lipidA (MNXM1093186; biggM:hlipaA)
- ADP (MNXM40333; chebi:456216), C10H12N5O10P2, charge -3, SMILES NC1=NC=NC2=C1N=CN2[C@@H]1O[C@H](COP(=O)([O-])OP(=O)([O-])[O-])[C@@H](O)[C@H]1O
- KDO 2 lipid A (MNXM1093281; biggM:lipaA)
- ADP-L-glycero-beta-D-manno-heptose (MNXM1108522; chebi:61506), C17H25N5O16P2, charge -2, SMILES NC1=C2N=CN([C@@H]3O[C@H](COP(=O)([O-])OP(=O)([O-])O[C@@H]4O[C@H]([C@@H](O)CO)[C@@H](O)[C@H](O)[C@@H]4O)[C@@H](O)[C@H]3O)C2=NC=N1

The same reaction in each source database:
- BiGG: ADP C10H12N5O10P2 + H+ + Heptosyl kdo2 lipidA C117H208N2O45P2 = ADP-L-glycero-D-manno-heptose + KDO 2  lipid  A  C110H196N2O39P2

Names: heptosyltransferase I LPS core synthesis

Source identifiers: BiGG HEPTA1
MetaNetX MNXR158142
